Type: synthetic organic, approved drug

Targets:
β1-adrenoceptor [ADRB1] (agonist, partial agonist; pEC50 6.2-7.3; human; PMID 20590599, 25324048, 15716385, 40887869, 31624135)
β1-adrenoceptor [ADRB1] (agonist, partial agonist; pKi 4.6-5.6; human; PMID 14730417, 20590599, 25324048, 40887869, 31624135)
β2-adrenoceptor [ADRB2] (agonist, partial agonist; pEC50 6.3-8.7; human; PMID 12920204, 20590599, 12237261, 35732075, 25324048, 40887869, 31624135, 15044629)
β2-adrenoceptor [ADRB2] (agonist, partial agonist, selective; pKi 5.3-6.3; human; PMID 10531390, 15655528, 14730417, 20590599, 22182578, 35732075, 25324048, 40887869, 31624135, 23131596)
β3-adrenoceptor [ADRB3] (agonist, partial agonist; pEC50 4.8-6.3; human; PMID 20590599, 16601951, 16434564, 16129733, 23131596)
β3-adrenoceptor [ADRB3] (agonist, partial agonist; pKi 4.0-4.6; human; PMID 15655528, 14730417, 21152092, 20590599, 16434564)

Ligand: salbutamol